The Puroindoline (Puroindoline) Family (TC 1.C.66)

Transporter Classification Database family. Class 1: Channels/Pores; subclass 1.C: Pore-Forming Toxins (Proteins and Peptides).

Plant seeds contain high concentrations of antimicrobial peptides and proteins that confer disease resistance. Puroindolines a and b (about 13 kDa; a is of 148 aas), wheat endosperm-specific proteins with N-terminal hydrophobic segments and tryptophan-rich hydrophobic domains, have antimicrobial activities. A 13 aa residue fragment from puroindoline a, called PuroA (FPVTWRWWKWWKG-NH2) exhibits activity against Gram-positive and Gram-negative bacteria as well as fungi. The intact protein and the peptide interact with membranes due to their ability to bind polar lipids with high affinity. The peptide interacts primarily with anionic phospholipids and induces dye release from vesicles, suggesting that it induces channel formation (Jing et al., 2003). They may form transient toroidal pores comprised of both peptide and lipid. It is not clear how stable these pores are or what this pore size is (H. Vogel, personal communication). Multiple homologues of puroindolines are found in many plants.

The transport reaction catalyzed by PuroA and presumably by puroindoline is:

small molecules (in) small molecules (out)